OptFlux repository model iCAC490: Pentose and glucuronate interconversions
Organism: Clostridium acetobutylicum ATCC 824
10 reactions and 7 genes.

1. D-xylose aldose-ketose-isomerase, EC 5.3.1.5
   D-Xylose <=> D-Xylulose  (cytoplasm)
   Genes: Unassigned

2. ATP:D-xylulose 5-phosphotransferase, EC 2.7.1.17
   ATP + D-Xylulose <=> ADP + 0.75 H+ + D-Xylulose 5-phosphate  (cytoplasm)
   Genes: CAC2612

3. D-Ribulose-5-phosphate 3-epimerase, EC 5.1.3.1
   D-Ribulose 5-phosphate <=> D-Xylulose 5-phosphate  (cytoplasm)
   Genes: CAC1730

4. L-ribulose-5-phosphate 4-epimerase, EC 5.1.3.4
   L-Ribulose 5-phosphate <=> D-Xylulose 5-phosphate  (cytoplasm)
   Genes: CAC1341

5. D-Ribitol-5-phosphate:NADP+ 2-oxidoreductase, EC 1.1.1.137
   NADP+ + D-Ribitol 5-phosphate <=> NADPH + 1.01 H+ + D-Ribulose 5-phosphate  (cytoplasm)
   Genes: Unassigned

6. ATP:2-dehydro-3-deoxy-D-gluconate 6-phosphotransferase, EC 2.7.1.45
   ATP + 2-Dehydro-3-deoxy-D-gluconate <=> ADP + 0.7 H+ + 2-Dehydro-3-deoxy-6-phospho-D-gluconate  (cytoplasm)
   Genes: CAC0395|CAC2684

7. 2-dehydro-3-deoxy-D-gluconate-6-phosphate, EC 4.1.2.14
   2-Dehydro-3-deoxy-6-phospho-D-gluconate <=> Pyruvate + 0.09 H+ + D-Glyceraldehyde 3-phosphate  (cytoplasm)
   Genes: CAC0394|CAC2973

8. L-Arabinose aldose-ketose-isomerase, EC 5.3.1.4
   L-Arabinose <=> L-Ribulose  (cytoplasm)
   Genes: CAC1342|CAC1346

9. ATP:L-ribulose 5-phosphotransferase, EC 2.7.1.16
   ATP + L-Ribulose <=> ADP + 0.75 H+ + L-Ribulose 5-phosphate  (cytoplasm)
   Genes: Unassigned

10. CTP:D-ribitol-5-phosphate cytidylyltransferase, EC 2.7.7.40
   CTP + 0.38 H+ + D-Ribitol 5-phosphate <=> Diphosphate + CDP-ribitol  (cytoplasm)
   Genes: Unassigned

Genes: Unassigned, CAC1730, CAC0395|CAC2684, CAC2612, CAC1342|CAC1346, CAC0394|CAC2973, CAC1341